enviPath rule bt0029-3674: organoHalide > RH

SMIRKS Representation
[#6:1]-[#17,#35,#53]>>[#6:1][H]
Reactant SMARTS
[#6:1]-[#17,#35,#53]
Reactant Filter SMARTS
Product SMARTS
[#6:1][H]
Product Filter SMARTS
Included in Composite Rules
bt0029
Scenarios
Reactions
Eawag BBD reaction r0280 Eawag BBD reaction r0314 Eawag BBD reaction r0315 Eawag BBD reaction r0349 Eawag BBD reaction r0351 Eawag BBD reaction r0352 Eawag BBD reaction r0440 Eawag BBD reaction r0512 Eawag BBD reaction r0533 Eawag BBD reaction r0534 Eawag BBD reaction r0554 Eawag BBD reaction r0555 Eawag BBD reaction r0670 Eawag BBD reaction r0671 Eawag BBD reaction r0672 Eawag BBD reaction r0673 Eawag BBD reaction r0719 Eawag BBD reaction r0819 Eawag BBD reaction r0821 Eawag BBD reaction r0824 Eawag BBD reaction r0842 Eawag BBD reaction r0844 Eawag BBD reaction r0933 Eawag BBD reaction r1007 Eawag BBD reaction r1008 Eawag BBD reaction r1587 Eawag BBD reaction r1588 Eawag BBD reaction r1606
Pathways
1,1,1-Trichloro-2,2-bis-(4`-chlorophenyl)ethane (DDT) 1,1,1-Trichloro-2,2-bis-(4`-chlorophenyl)ethane (DDT) (anaerobic) 1,1,1-Trichloroethane (an/aerobic) 1,2,4-Trichlorobenzene (an/aerobic) 2,4-Dichloroaniline 2,4-Dichlorophenoxyacetic Acid 2-Chloro-N-isopropylacetanilide Carbon Tetrachloride (anaerobic) Dichlobenil gamma-1,2,3,4,5,6-Hexachlorocyclohexane Pentachlorophenol Family Tetrabromobisphenol A Tetrachloroethene (anaerobic)
